EC 1.14.14.77: phenylacetonitrile alpha-monooxygenase

Other names: CYP3201B1
Class: Oxidoreductases (EC 1.-.-.-) > Acting on paired donors, with incorporation or reduction of molecular oxygen. The oxygen incorporated need not be derived from O2 (EC 1.14.-.-) > With reduced flavin or flavoprotein as one donor, and incorporation of one atom of oxygen (EC 1.14.14.-)
Reaction catalysed:
- phenylacetonitrile + reduced [NADPH--hemoprotein reductase] + O2 = (R)-mandelonitrile + oxidized [NADPH--hemoprotein reductase] + H2O + H(+)
Rhea reactions: phenylacetonitrile + reduced [NADPH--hemoprotein reductase] + O2 = (R)-mandelonitrile + oxidized [NADPH--hemoprotein reductase] + H2O + H(+) (RHEA:52164)
Comments:
- The enzyme has been characterized from the cyanogenic millipede Chamberlinius hualienensis.
- Unlike plant enzymes that can catalyze this reaction (EC 1.14.14.44), this enzyme cannot act on phenylacetaldehyde oximes.
- It can accept (4-hydroxyphenyl)acetonitrile, (2-methylphenyl)acetonitrile, and (3-methylphenyl)acetonitrile as substrates at a lower rate.
Cofactors recorded on its proteins: heme (1)

Swiss-Prot proteins (1 in 1 organisms):
- Prunus mume (Japanese apricot) (Armeniaca mume): CYP71AN24 (A0A068Q609)
